gaboxadol
Homo sapiens, Comparative Toxicogenomics Database, MeSH C015542

Interactions in context:
- gaboxadol binds to and results in increased activity of [CHRNA5 protein co-treated with CHRNB1 protein] (PMID 8388298)
- gaboxadol inhibits the reaction [gamma-Aminobutyric Acid results in increased activity of GABRR1 protein mutant form] (PMID 24078264)
